Relations of Homo sapiens NGFR in INOH, through Pathway Commons
The pairs below are inferred automatically from reactions and complexes. Any citations are for those, not for the pair itself. Where INOH names a whole class, such as kinases, every member is listed, tested or not.

NGFR changes the state of AKT1 [PMID 13678960, 15996891, 16303314]; AKT2 [PMID 13678960, 15996891, 16303314]; AKT3 [PMID 13678960, 15996891, 16303314].
NGFR controls phosphorylation of AKT1 [PMID 15996891, 16303314]; AKT2 [PMID 15996891, 16303314]; AKT3 [PMID 15996891, 16303314].